Aspa: innate immunity interactions
Curated in InnateDB. Organism: Mus musculus.

- Complex of 291 interactors (physical association; G3bp1 rna, Mug1 rna, Sepsecs rna, Kif24 rna, Rtn3 rna, Tmem210 rna, Bpifb5 rna, Bcas1 rna, Mamld1 rna, 4933411K16Rik rna, Mfge8 rna, Tead3 rna, Cope rna, P4htm rna, Dnttip1 rna, Rab11fip2 rna, Dnajc10 rna, Src rna, Fbxo28 rna, Fstl4 rna, Mrpl15 rna, Zc3h10 rna, Mob3b rna, Mt4 rna, Bdkrb1 rna, Hmox1 rna, 6030452D12Rik rna, Ubr3 rna, Ikbke rna, Ctnna1 rna, Dcaf7 rna, Kndc1 rna, Camk1g rna, Dcaf5 rna, Hira rna, Ranbp2 rna, Kpnb1 rna, Mink1 rna, BC025446 rna, 1700019G17Rik rna, Ddx17 rna, Taar9 rna, Pgf rna, Mapk8ip2 rna, Rps2 rna, Slc25a4 rna, Chid1 rna, Slc25a1 rna, Pycrl rna, Tmprss3 rna, Gm6460 rna, Draxin rna, Tnxb rna, Fus rna, Rangap1 rna, Stk17b rna, Gtpbp6 rna, Fgfr4 rna, Miox rna, 2310061C15Rik rna, Tnrc6c rna, Nlrc5 rna, Epn1 rna, Dlst rna, Neu1 rna, Asb13 rna, Rere rna, Luc7l2 rna, Srsf1 rna, Ccnc rna, Ebf4 rna, Chd4 rna, Mknk2 rna, Hadh rna, Scarf2 rna, 2310036O22Rik rna, Acsf2 rna, Cxcr4 rna, Ddi2 rna, Mtch2 rna, Zfp692 rna, Ifngr2 rna, March6 rna, Rundc3a rna, Snhg3 rna, Kpna2 rna, Sox15 rna, BC005537 rna, Hdac10 rna, Pcsk7 rna, Npm3 rna, Pfkl rna, Gabarap rna, Serpina10 rna, Ddx51 rna, Sdk2 rna, Csnk1g2 rna, Pi4ka rna, Rnf115 rna, Sumo3 rna, Gnpat rna, Masp2 rna, Tbrg4 rna, Vamp2 rna, Sdf2l1 rna, Alg9 rna, Cth rna, Parvg rna, Tssk5 rna, Sh3rf1 rna, Zranb2 rna, Sec24c rna, Recql5 rna, Psmd6 rna, Parl rna, Rsl24d1 rna, Rnf5 rna, Mdn1 rna, Rab4b rna, Rexo1 rna, Thumpd3 rna, Atp13a2 rna, Pou2af1 rna, Timm23 rna, Chd3 rna, Tmbim6 rna, Ifrd2 rna, Srsf5 rna, Gnas rna, Smg5 rna, Hnrnpab rna, Mal rna, Pex19 rna, Srpr rna, Rnf4 rna, Olfr1163 rna, Traf2 rna, Bap1 rna, Aspa rna, Shisa5 rna, Acaca rna, Ddx50 rna, Olfr684 rna, Rbx1 rna, Coq6 rna, Dtnb rna, Eif4g1 rna, Morc2a rna, Opn5 rna, Anapc2 rna, Lrrc33 rna, Rabggtb rna, Pdia6 rna, Tcf3 rna, Glt8d1 rna, Wdr61 rna, Inhbb rna, Adnp2 rna, Ilf3 rna, Ubp1 rna, Ranbp3 rna, R3hdm1 rna, Mcm7 rna, Xrn2 rna, Hiat1 rna, Mcm4 rna, Pa2g4 rna, P2rx4 rna, Dand5 rna, Slc29a1 rna, Elovl1 rna, Ccna2 rna, Rbm38 rna, Dtymk rna, Appbp2 rna, ORF61 rna, Mef2d rna, Mkrn1 rna, Tkt rna, Ddx49 rna, Dgkz rna, Amy1 rna, Nat10 rna, Ankzf1 rna, Cabin1 rna, Ptp4a2 rna, Lactb2 rna, Pml rna, Imp3 rna, Polr2d rna, Bst2 rna, Emd rna, 2010204K13Rik rna, D4Wsu53e rna, Lrrc71 rna, Rcl1 rna, Arhgap23 rna, Ahcy rna, Bhlhe40 rna, Cyb5r1 rna, Bag3 rna, Ivns1abp rna, Lphn1 rna, Ak2 rna, Spcs3 rna, Tug1 rna, Nedd8 rna, B4galt1 rna, Pitpnm2 rna, 2410001C21Rik rna, Actc1 rna, Rasal1 rna, Rnf123 rna, TDPOZ1 rna, 1300001I01Rik rna, Xrcc6bp1 rna, Rer1 rna, Cyb5b rna, Pcnp rna, Stmn1 rna, Nup62 rna, Gna11 rna, Ncapd2 rna, Dpp7 rna, Vipas39 rna, Arfgap1 rna, Cd72 rna, Mll2 rna, Klhdc2 rna, Mll3 rna, Rmnd1 rna, 2810008D09Rik rna, Wdr77 rna, Slc35c2 rna, Tlk2 rna, Pdcd6 rna, Irf3 rna, Rgl2 rna, Rrnad1 rna, Clk1 rna, BC005624 rna, Zcchc17 rna, Fermt3 rna, Dync1li1 rna, Ing4 rna, Ace rna, Mettl22 rna, Tef rna, Dnaja3 rna, Pafah1b3 rna, Pdcd11 rna, Atp2a1 rna, Sall1 rna, Ctsa rna, Atg4d rna, Rbm6 rna, Slc25a12 rna, Psmb7 rna, Dctn2 rna, Ino80 rna, Chtop rna, Fbxl3 rna, Bmi1 rna, Csnk1d rna, Arl1 rna, Clcn4-2 rna, Tuba3a rna, Oxct1 rna, Trim25 rna, Tbc1d23 rna, Pnp rna, Mbtd1 rna, Trim11 rna, Akt3 rna, Kif1c rna, Prpsap1 rna, Smap2 rna, Larp1 rna, Olfr456 rna, Supt4h1 rna, Spata2 rna, Uhrf1bp1l rna, Sae1 rna). rna immunoprecipitation, B cell, spleen, PMID 23553835